Automatic matches of the figure's words to Homo sapiens gene names (unchecked): IDO1, DLX3, TDO2, QPRT, PARP1, COL11A2, PARP2, PARP3, PARP4, PARP6, PARP8, PARP9, PARP10, PARP11, PARP12, PARP14, PARP15, PARP16, TNKS, TNKS2, TIPARP

Caption: Basic outline of a metabolic branchpoint leading to either the kynurenine pathway or the serotonin–melatonin pathway. Many intermediates, mediating enzymes, and offshoots have been omitted from this schematic. IDO, indoleamine dioxygenase; TDO, tryptophan dioxygenase; PARP, poly ADP-ribose polymer. PARPs catalyze the reaction of ADP-ribose from nicotinamide adenine dinucleotide (NAD+) to targets; QPRT, quinolinic acid phosphoribosyltransferase
Paper: A New Adjuvant Treatment for Glioblastoma Using Aprepitant, Vortioxetine, Roflumilast and Olanzapine: The AVRO Regimen. Richard E. Kast, et al. Int J Mol Sci. 2025 Jul;26(13). PMC12250258, F1
Pathway figure: Basic outline of a metabolic branchpoint leading to either the kynurenine pathway or the serotonin–melatonin pathway
